Model for A2BP1 function in the Notch pathway
Ataxin 2-binding protein 1 is a context-specific positive regulator of Notch signaling during neurogenesis in Drosophila melanogaster. Jay Prakash Shukla, et al. Development. 2017 Mar 1;144(5):905-915. PMC5374347, F6

Model for A2BP1 function in the Notch pathway. In the absence of Notch signaling, Su(H), Gro, CtBP and H form a repressor complex and transcriptionally downregulate the targets of N, such as the E(spl)-C genes. In the presence of activated N (NICD), this repressor complex is dissociated and the Su(H)-N complex activates target genes. Our results suggest that A2BP1 acts as a positive regulator of Notch signaling. It is part of the Su(H)-N complex and activates E(spl)-C. Our biochemical analysis indicates that, irrespective of Notch signaling, A2BP1 is complexed with Su(H). Interestingly, however, A2BP1 is not part of the repressor complex as it is not detected with either CtBP or Gro. Thus, the fraction of Su(H) complexed with A2BP1 is likely to be different from that which participates in the repressor complex. This indicates that A2BP1 might be involved in setting aside a small fraction of Su(H) to potentiate lateral inhibition. In the presence of NICD, increased levels of Su(H) would be available upon dissociation from the repressor complex to strengthen the process further.

Automatic matches of the figure's words to Homo sapiens gene names (unchecked): NOTCH3, CEBPB, NOTCH1, NOTCH4, CEBPA, CEBPE, NOTCH2, CEBPD, CEBPG
